Enzyme: aklaviketone reductase
EC 1.1.1.362
Class: Oxidoreductases > Acting on the CH-OH group of donors > With NAD+ or NADP+ as acceptor
Systematic name: aklavinone:NADP+ oxidoreductase
Also called: dauE (gene name); aknU (gene name)

[Reaction]
  aklavinone + NADP+ = aklaviketone + NADPH + H+

[Reactions in KEGG]
  Auraviketone + NADPH + H+ <=> Auramycinone + NADP+ (R06677)
  Aklaviketone + NADPH + H+ <=> Aklavinone + NADP+ (R06682)

[Substrates]
  aklavinone; NADP+

[Products]
  aklaviketone; NADPH; H+

[Pathways]
  Biosynthesis of type II polyketide products (map01057)
  Metabolic pathways (map01100)
  Biosynthesis of secondary metabolites (map01110)

[Comment]
  The enzyme is involved in the synthesis of the aklavinone aglycone, a common precursor for several anthracycline antibiotics including aclacinomycins, daunorubicin and doxorubicin. The enzyme from the Gram-negative bacterium Streptomyces sp. C5 produces daunomycin.

[Orthologs]
  nogalaviketone/aklaviketone reductase (snoaF, dnrE, K15944)

[History]
  EC 1.1.1.362 created 2013

[References]
  Dickens ML et al. Cloning, sequencing, and analysis of aklaviketone reductase from Streptomyces sp. strain C5. J Bacteriol 178:3384-8 (1996) PMID:8655529
